MIR942 (Homo sapiens): relations recorded in Comparative Toxicogenomics Database
Pathway Commons computed the links between genes from records about chemicals. Many just mean that two genes share a chemical or a treatment in the cited papers.

MIR942 has its expression controlled by NFKB1 [PMID 30097701]; TGFB1 [PMID 30097701].
MIR942 is affected by all-trans-retinoic acid [PMID 23284745]; benzo[a]pyrene [PMID 27901495]; hydrogen peroxide [PMID 26339600]; lipopolysaccharide [PMID 30097701]; sodium arsenite [PMID 34032870].